UBA6 (ubiquitin-like modifier activating enzyme 6)
Signalling relations curated in SPIKE. Organism: Homo sapiens.

- Interacts with: SMAD9 (Y2H) [PMID 15231748]